Striated Muscle Contraction (SMP0000588, PW000564)

Organism: Homo sapiens
Category: Metabolite Pathway / Physiological

Reactions and transport:
1. Transport: 3 Sodium [Extracellular Space] + Calcium [Cytosol] => Calcium [Extracellular Space] + 3 Sodium [Cytosol]; transporter: Sodium/calcium exchanger 1 (SLC8A1)
2. Transport: Potassium [Cytosol] => Potassium [Extracellular Space]; transporter: Potassium channel subfamily K member 1 (KCNK1), ATP-sensitive inward rectifier potassium channel (IKATP) (KCNJ8, ABCC8, KCNJ11, ABCC9), Voltage-gated rapid delayed rectifying potassium channel (IKr) (KCNE2, KCNH2, ALG10B), Inward rectifier potassium channel (IK1) (KCNJ2, KCNJ4), Voltage-gated slow delayed rectifying potassium channel (IK5) (KCNQ1, KCNE1), Voltage-gated ultra rapid delayed rectifying potassium channel (DLG1, KCNA5), Voltage-gated rapidly activating transient outward delayed rectifying potassium channel (IKto) (KCNIP2, KCND3), Acetylcholine-activated potassium channel (IKACh) (KCNJ5, KCNJ3)
3. Transport: Sodium [Extracellular Space] + Potassium [Cytosol] => Sodium [Cytosol] + Potassium [Extracellular Space]; transporter: Potassium/sodium hyperpolarization-activated cyclic nucleotide-gated channel 4 (HCN4)
4. Transport: 3 Sodium [Cytosol] + 2 Potassium [Extracellular Space] => 3 Sodium [Extracellular Space] + 2 Potassium [Cytosol]; transporter: Sodium/potassium ATPase (ATP1B2, ATP1A1, ATP1B1, FXYD2, ATP1A4, ATP1A2, ATP1B3, ATP1A3)
5. Transport: Sodium [Extracellular Space] => Sodium [Cytosol]; transporter: Voltage-gated sodium channel (INa) (SCN5A, SNTB1, SNTB2, SNTA1)
6. Transport: Calcium [Extracellular Space] => Calcium [Cytosol]; transporter: Voltage-gated T-type calcium channel (ICaT) (CACNA1G, CACNA1H), Voltage-depenent L-type calcium channel (CACNA2D2, CACNB1, CACNA1C)
7. Transport: Calcium [Cytosol] => Calcium [sarcoplasmic reticulum]; transporter: Ryanodine receptor 2 (RYR2)
8. Adenosine triphosphate [Cardiomyocyte, Cytosol] + Water [Cardiomyocyte, Cytosol] + Calcium [Cardiomyocyte, Cytosol] => Adenosine diphosphate [Cardiomyocyte, Cytosol] + Phosphate [Cardiomyocyte, Cytosol] + Calcium [Cardiomyocyte, sarcoplasmic reticulum]; catalysed by Sarcoplasmic/endoplasmic reticulum calcium ATPase 2 (ATP2A2) in sarcoplasmic reticulum; EC 3.6.3.8
9. Troponin + Calcium => Calcium_Troponin; in Cytoplasm

Regulation:
Activation (+): cAMP-dependent protein kinase catalytic subunit alpha (PRKACA) [Cytosol]; cAMP-dependent protein kinase type I-alpha regulatory subunit (PRKAR1A) [Cytosol]; G-protein signalling cascade; Beta-1 adrenergic receptor (ADRB1) [Cell Membrane]
Activation (+): cAMP-dependent protein kinase catalytic subunit alpha (PRKACA) [Cytosol]; cAMP-dependent protein kinase catalytic subunit alpha activates Voltage-depenent L-type calcium channel; Voltage-depenent L-type calcium channel (CACNA2D2, CACNA1C, CACNB1) [Cell Membrane]
Activation (+): cAMP-dependent protein kinase catalytic subunit alpha (PRKACA) [Cytosol]; cAMP-dependent protein kinase catalytic subunit alpha activates Ryanodine receptor 2; Ryanodine receptor 2 (RYR2) [sarcoplasmic reticulum]
Activation (+): Calcium [Cytosol]; Calcium activates Ryanodine receptor 2; Ryanodine receptor 2 (RYR2) [sarcoplasmic reticulum]
Activation (+): G-protein signalling cascade; Muscarinic acetylcholine receptor M2 (CHRM2) [Cell Membrane]; Acetylcholine-activated potassium channel (IKACh) (KCNJ5, KCNJ3)
Inhibition (-): Cardiac phospholamban inhibits Sarcoplasmic/endoplasmic reticulum calcium ATPase 2; Sarcoplasmic/endoplasmic reticulum calcium ATPase 2 (ATP2A2); Cardiac phospholamban (PLN) [sarcoplasmic reticulum]
[Calcium:Troponin] activates (+) Tropomyosin (TPM1, TPM2)

Linked pathways:
Muscle Contraction via Tropomyosin; G-protein signalling cascade; Cardiac phospholamban inhibits Sarcoplasmic/endoplasmic reticulum calcium ATPase 2; cAMP-dependent protein kinase catalytic subunit alpha activates Voltage-depenent L-type calcium channel; cAMP-dependent protein kinase catalytic subunit alpha activates Ryanodine receptor 2; Calcium activates Ryanodine receptor 2

Proteins:
Sodium/potassium-transporting ATPase subunit alpha-3 (ATP1A3, P13637); Ryanodine receptor 2 (RYR2, Q92736); ATP-binding cassette sub-family C member 8 (ABCC8, Q09428); Sodium channel protein type 5 subunit alpha (SCN5A, Q14524); ATPase, (Na+)/K+ transporting, beta 4 polypeptide (B7ZKV8); Sodium/potassium-transporting ATPase subunit gamma (FXYD2, P54710); Beta-1-syntrophin (SNTB1, Q13884); Troponin; ATP-binding cassette sub-family C member 9 (ABCC9, O60706); Sodium/potassium-transporting ATPase subunit beta-3 (ATP1B3, P54709); Potassium voltage-gated channel subfamily A member 5 (KCNA5, P22460); Disks large homolog 1 (DLG1, Q12959); Sarcoplasmic/endoplasmic reticulum calcium ATPase 2 (ATP2A2, P16615); Sodium/calcium exchanger 1 (SLC8A1, P32418); Inward rectifier potassium channel 2 (KCNJ2, P63252); Muscarinic acetylcholine receptor M2 (CHRM2, P08172); cAMP-dependent protein kinase catalytic subunit alpha (PRKACA, P17612); Sodium/potassium-transporting ATPase subunit beta-1 (ATP1B1, P05026); Sodium/potassium-transporting ATPase subunit beta-2 (ATP1B2, P14415); Voltage-dependent L-type calcium channel subunit alpha-1C (CACNA1C, Q13936); Potassium voltage-gated channel subfamily H member 2 (KCNH2, Q12809); Beta-2-syntrophin (SNTB2, Q13425); Alpha-1-syntrophin (SNTA1, Q13424); Potassium voltage-gated channel subfamily KQT member 1 (KCNQ1, P51787); Sodium/potassium-transporting ATPase subunit alpha-4 (ATP1A4, Q13733); Cardiac phospholamban (PLN, P26678); Potassium/sodium hyperpolarization-activated cyclic nucleotide-gated channel 4 (HCN4, Q9Y3Q4); Sodium/potassium-transporting ATPase subunit alpha-1 (ATP1A1, P05023); Voltage-dependent calcium channel subunit alpha-2/delta-2 (CACNA2D2, Q9NY47); Voltage-dependent T-type calcium channel subunit alpha-1G (CACNA1G, O43497); ATP-sensitive inward rectifier potassium channel 11 (KCNJ11, Q14654); Voltage-dependent T-type calcium channel subunit alpha-1H (CACNA1H, O95180); Voltage-dependent L-type calcium channel subunit beta-1 (CACNB1, Q02641); Beta-1 adrenergic receptor (ADRB1, P08588); cAMP-dependent protein kinase type I-alpha regulatory subunit (PRKAR1A, P10644); Potassium voltage-gated channel subfamily E member 1 (KCNE1, P15382); Kv channel-interacting protein 2 (KCNIP2, Q9NS61); Potassium voltage-gated channel subfamily E member 2 (KCNE2, Q9Y6J6); G protein-activated inward rectifier potassium channel 1 (KCNJ3, P48549); G protein-activated inward rectifier potassium channel 4 (KCNJ5, P48544); Inward rectifier potassium channel 4 (KCNJ4, P48050); Potassium voltage-gated channel subfamily D member 3 (KCND3, Q9UK17); Potassium channel subfamily K member 1 (KCNK1, O00180); Sodium/potassium-transporting ATPase subunit alpha-2 (ATP1A2, P50993); ATP-sensitive inward rectifier potassium channel 8 (KCNJ8, Q15842); Putative Dol-P-Glc:Glc(2)Man(9)GlcNAc(2)-PP-Dol alpha-1,2-glucosyltransferase (ALG10B, Q5I7T1); Tropomyosin beta chain (TPM2, P07951); Tropomyosin alpha-1 chain (TPM1, P09493)

Metabolites:
Adenosine diphosphate; Adenosine triphosphate; Calcium; Phosphate; Potassium; Sodium; Water

Description:
Tubular striated muscle cells (i.e. skeletal and cardiac myocytes) are composed of bundles of rod-like myofibrils. Each individual myofibril consists of many repeating units called sarcomeres. These functional units, in turn, are composed of many alternating actin and mysoin protein filaments that produce muscle contraction. The muscle contraction process is initiated when the muscle cell is depolarized enough for an action potential to occur. When acetylcholine is released from the motor neuron axon terminals that are adjacent to the muscle cells, it binds to receptors on the sarcolemma (muscle cell membrane), causing nicotinic acetylcholine receptors to be activated and the sodium/potassium channels to be opened. The fast influx of sodium and slow efflux of potassium through the channel causes depolarization. The resulting action potential that is generated travels along the sarcolemma and down the T-tubule, activating the L-type voltage-dependent calcium channels on the sarcolemma and ryanodine receptors on the sarcoplasmic reticulum. When these are activated, it triggers the release of calcium ions from the sarcoplasmic reticulum into the cytosol. From there, the calcium ions bind to the protein troponin which displaces the tropomysoin filaments from the binding sites on the actin filaments. This allows for myosin filaments to be able to bind to the actin. According to the Sliding Filament Theory, the myosin heads that have an ADP and phosphate attached binds to the actin, forming a cross-bridge. Once attached, the myosin performs a powerstroke which slides the actin filaments together. The ATP and phosphate are dislodged during this process. However, ATP now binds to the myosin head, which causes the myosin to detach from the actin. The cycle repeats once the attached ATP dissociates into ADP and phosphate, and the myosin performs another powerstroke, bringing the actin filaments even closer together. Numerous actin filaments being pulled together simultaneously across many muscles cells triggers muscle contraction.

References:
PMID 15173218, PMID 4610574, PMID 25646377, PMID 2430951, PMID 7536695, PMID 14702039, PMID 12953268, PMID 12539047, PMID 15174025, PMID 22842232